mir138 (ZFIN:ZDB-MIRNAG-081203-25)
Organism: Danio rerio
Type: Gene Ontology causal activity model

Annotated activities:
- dre-mir-138 acts causally upstream of or within heart looping [mutant phenotype: PMID 19004786]
- dre-mir-138 acts causally upstream of or within heart development [mutant phenotype: PMID 19004786]